Caption: Human Vγ2Vδ2 T cells respond to stimulatory phosphoantigens produced during bacterial or mammalian isoprenoid synthesis. Isoprenoid synthesis in many prokaryotes and protists produces the intermediate (E)-4-Hydroxy-3-methyl-but-2-enyl pyrophosphate (HMBPP) from pyruvate and glyceraldehyde 3-phosphate via the erythritol 4 phosphate pathway. Eukaryotes use the mevalonate pathway that produces isoprenoids and colesterol. HMBPP and IPP are phosphoantigens; HMBPP is unique to the erythritol 4 phosphate pathway while IPP is produced in both pathways. Phosphoantigens stimulate cytokine secretion and cytotoxicity in human Vγ2Vδ2 T cells. Statins block the eukaryotic pathway prior to mevalonate synthesis, and decrease the production of IPP. Bisphosphonates are a class of drugs that inhibit farnesyl pyrophosphate synthase and cause the accumulation of IPP in mammalian cells. When mammalian cells of myeloid origin and some tumor cells are treated with bisphosphonate, they are more stimulatory for Vγ2Vδ2 T cells due to increased IPP production.
Paper: Repertoire Development and the Control of Cytotoxic/Effector Function in Human γ δ T Cells. Elizabeth M. Urban, et al. Clin Dev Immunol. 2010;2010:732893. PMC2854522, F2
Pathway figure: Human VG2VD2 T cells respond to stimulatory phosphoantigens produced during bacterial or mammalian isoprenoid synthesis
